Regulon: NiaR regulon
Organism: Pediococcus pentosaceus ATCC 25745
Source: RegPrecise 3
Regulator type: Transcription factor
Regulation mode: repressor
Size: 2 genes in 2 operons
Method: comparative genomics reconstruction; positions are relative to the first gene's start codon
Biological process: NAD biosynthesis
Effector: Niacin
Regulator family: NiaR
Regulator locus tag: PEPE_0214
Regulog: NiaR - Lactobacillaceae

Regulated operons:
- niaR. Site: AATTAATGTCTTGACACTTGTA at -64 (score 5.6). Genes: niaR (PEPE_0214): NAD biosynthesis transcription regulator, HTH_11 family.
- niaP. Site: TACAAGTGTCAAGACATTAATT at -112 (score 5.6). Genes: niaP (PEPE_0213): Niacin transporter NiaP.
